MNXR171516: reaction in the MetaNetX namespace

Reaction: a guanosine in mRNA + S-adenosyl-L-methionine = an N(7)-methylguanosine in mRNA + S-adenosyl-L-homocysteine
Not balanced or not checked.
Compounds:
- a guanosine in mRNA (MNXM1091117; rheaG:15584)
- S-adenosyl-L-methionine (MNXM1363767; chebi:59789), C15H23N6O5S, charge 1, SMILES C[S+](CC[C@H]([NH3+])C(=O)[O-])C[C@H]1O[C@@H](N2C=NC3=C2N=CN=C3N)[C@H](O)[C@@H]1O
- an N(7)-methylguanosine in mRNA (MNXM1091118; rheaG:15585)
- S-adenosyl-L-homocysteine (MNXM1102167; chebi:57856), C14H20N6O5S, charge 0, SMILES NC1=NC=NC2=C1N=CN2[C@@H]1O[C@H](CSCC[C@H]([NH3+])C(=O)[O-])[C@@H](O)[C@H]1O

The same reaction in each source database:
- Rhea 60508: a guanosine in mRNA + S-adenosyl-L-methionine = an N(7)-methylguanosine in mRNA + S-adenosyl-L-homocysteine
